Tricarboxylic acid cycle and glyoxylate/dicarboxylate metabolism in Homo sapiens
Subsystem of Human-GEM, a genome-scale metabolic model of Homo sapiens. It holds 34 reactions and 41 genes.

1. (S)-malate:NAD+ oxidoreductase, EC 1.1.1.37
   H+ + NADH + OAA <-> malate + NAD+  (mitochondria)
   Genes: MDH2
   Evidence: PMID 6625603, 7305925
   Rhea 21435; KEGG R00342; MetaNetX MNXR101439

2. (S)-malate hydro-lyase (fumarate-forming), EC 4.2.1.2
   fumarate + H2O <-> malate  (mitochondria)
   Genes: FH
   Evidence: PMID 7287666
   Rhea 12460; KEGG R01082; MetaNetX MNXR99705

3. acetyl-CoA:oxaloacetate C-acetyltransferase (thioester-hydrolysing), EC 2.3.3.1, 2.3.3.3
   acetyl-CoA + H2O + OAA -> citrate + CoA + H+  (mitochondria)
   Genes: CS
   Evidence: PMID 12549038
   Rhea 16848; KEGG R00351; MetaNetX MNXR190844
   Note: Essentials of Medical Biochemistry: With Clinical Cases (2011) page 130, ISBN:978008091688

4. citrate hydro-lyase (cis-aconitate-forming), EC 4.2.1.3
   cis-aconitate + H2O <-> citrate  (mitochondria)
   Genes: ACO2
   Evidence: PMID 15263083, 16511074
   Rhea 10231; KEGG R01325; MetaNetX MNXR154367

5. ATP citrate lyase (citrate), EC 2.3.3.8
   ATP + citrate + CoA -> acetyl-CoA + ADP + OAA + Pi  (cytosol)
   Genes: ACLY
   Evidence: PMID 1371749, 7417478
   Rhea 21162; KEGG R00352; MetaNetX MNXR190533

6. (S)-malate:NAD+ oxidoreductase, EC 1.1.1.37
   H+ + NADH + OAA <-> malate + NAD+  (cytosol)
   Genes: MDH1 or MDH1B
   Evidence: PMID 6625603, 7305925
   Rhea 21432; KEGG R00342; MetaNetX MNXR101439

7. (S)-malate hydro-lyase (fumarate-forming), EC 4.2.1.2
   fumarate + H2O <-> malate  (cytosol)
   Genes: FH
   Evidence: PMID 7287666
   Rhea 12460; KEGG R01082; MetaNetX MNXR99705

8. citrate hydroxymutase, EC 4.2.1.3
   citrate <-> isocitrate  (cytosol)
   Genes: ACO1
   Evidence: PMID 15263083, 16511074
   KEGG R01324; MetaNetX MNXR191571

9. Isocitrate:NADP+ oxidoreductase (decarboxylating), EC 1.1.1.42
   isocitrate + NADP+ <-> AKG + CO2 + NADPH  (cytosol)
   Genes: IDH1
   Evidence: PMID 10521434, 15173171
   Rhea 19632; KEGG R00267; MetaNetX MNXR191121

10. D-glycerate:NADP+ 2-oxidoreductase, EC 1.1.1.79, 1.1.1.81
   H+ + hydroxypyruvate + NADPH -> glycerate + NADP+  (cytosol)
   Genes: GRHPR
   Evidence: PMID 2689175, 4835376, 8120891, 9463747
   Rhea 18657; KEGG R01392; MetaNetX MNXR100336

11. ATP:(R)-glycerate 2-phosphotransferase
   ATP + glycerate -> 2-phospho-D-glycerate + ADP + H+  (cytosol)
   Rhea 27377; KEGG R08572; MetaNetX MNXR100329

12. isocitrate hydro-lyase (cis-aconitate-forming), EC 4.2.1.3
   cis-aconitate + H2O <-> isocitrate  (mitochondria)
   Genes: ACO2
   Evidence: PMID 15263083, 16511074
   KEGG R01900; MetaNetX MNXR191427

13. isocitrate:NAD+ oxidoreductase (decarboxylating), EC 1.1.1.41
   isocitrate + NAD+ -> AKG + CO2 + NADH  (mitochondria)
   Genes: IDH3G and IDH3B and IDH3A
   Rhea 23633; KEGG R00709; MetaNetX MNXR100782

14. Isocitrate:NADP+ oxidoreductase (decarboxylating), EC 1.1.1.42
   isocitrate + NADP+ <-> AKG + CO2 + NADPH  (mitochondria)
   Genes: IDH2
   Rhea 19632; KEGG R00267; MetaNetX MNXR191121

15. oxoglutarate dehydrogenase (succinyl-transferring) (AKG), EC 1.2.4.2
   AKG + H+ + thiamin-PP -> 3-carboxy-1-hydroxypropyl-ThPP + CO2  (mitochondria)
   Genes: OGDH or DHTKD1
   Evidence: PMID 10676873, 3207422, 32160276
   KEGG R00621; MetaNetX MNXR105310

16. oxoglutarate dehydrogenase (succinyl-transferring), EC 1.2.4.2
   3-carboxy-1-hydroxypropyl-ThPP + lipoamide -> S-succinyldihydrolipoamide + thiamin-PP  (mitochondria)
   Genes: OGDH or DHTKD1
   Evidence: PMID 10676873, 32160276
   KEGG R03316; MetaNetX MNXR146792

17. succinyl-CoA:enzyme N6-(dihydrolipoyl)lysine S-succinyltransferase, EC 2.3.1.61
   CoA + S-succinyldihydrolipoamide <-> dihydrolipoamide + succinyl-CoA  (mitochondria)
   Genes: DLST
   Evidence: PMID 8076640, 9620315, 32160276
   Rhea 15216; KEGG R02570; MetaNetX MNXR152933

18. succinyl-CoA:acetoacetate CoA-transferase, EC 2.8.3.5
   acetoacetate + succinyl-CoA -> acetoacetyl-CoA + succinate  (mitochondria)
   Genes: OXCT1 or OXCT2
   Evidence: PMID 8751852
   Rhea 25481; KEGG R00410; MetaNetX MNXR188565

19. Succinate:CoA ligase (GDP-forming), EC 6.2.1.4
   CoA + GTP + succinate <-> GDP + Pi + succinyl-CoA  (mitochondria)
   Genes: (SUCLG1 and SUCLG2) or (SUCLA2 and SUCLG1)
   Evidence: PMID 2943604, 3422742, 3956747, 9765291
   Rhea 22123; KEGG R00432; MetaNetX MNXR188882

20. Succinate:CoA ligase (ADP-forming), EC 6.2.1.5
   ADP + Pi + succinyl-CoA <-> ATP + CoA + succinate  (mitochondria)
   Genes: (SUCLG1 and SUCLG2) or (SUCLA2 and SUCLG1)
   Evidence: PMID 2943604, 3956747, 9765291
   Rhea 17664; KEGG R00405; MetaNetX MNXR188878

21. succinate:quinone oxidoreductase, EC 1.3.5.1
   fumarate + ubiquinol <-> succinate + ubiquinone  (mitochondria)
   Genes: SDHA and SDHB and SDHC and SDHD
   Evidence: PMID 2843227
   KEGG R00408, R02164; MetaNetX MNXR144342

22. glycolate:oxygen 2-oxidoreductase, EC 1.1.3.15
   FAD + glycolate -> FADH2 + glyoxalate  (peroxisome)
   Genes: HAO1
   KEGG R00475; MetaNetX MNXR136760

23. Glyoxylate:oxygen oxidoreductase, EC 1.1.3.15
   FAD + glyoxalate + H2O -> FADH2 + H+ + oxalate  (peroxisome)
   Genes: HAO1
   KEGG R00466; MetaNetX MNXR100305

24. ketohexokinase (D-xylulose), EC 2.7.1.3
   ATP + D-xylulose -> ADP + D-xylulose-1-phosphate + H+  (cytosol)
   Genes: KHK
   MetaNetX MNXR131041

25. D-xylulose 1-phosphate glycolaldehyde-lyase (glycerone-phosphate-forming), EC 4.1.2.13
   D-xylulose-1-phosphate <-> DHAP + glycolaldehyde  (cytosol)
   Genes: ALDOC or ALDOB or ALDOA

26. glycolaldehyde:NAD+ oxidoreductase, EC 1.2.1.4, 1.2.1.5
   glycolaldehyde + H2O + NAD+ -> glycolate + 2 H+ + NADH  (cytosol)
   Genes: ALDH3B1 or ALDH3A2 or ALDH3A1 or ALDH3B2 or ALDH9A1 or ALDH7A1
   Rhea 20002; KEGG R01333; MetaNetX MNXR100060

27. hydroxypyruvate carboxy-lyase (glycolaldehyde-forming)
   H+ + hydroxypyruvate -> CO2 + glycolaldehyde  (cytosol)
   Rhea 20561; KEGG R01393; MetaNetX MNXR100700

28. hydroxypyruvate carboxy-lyase (glycolaldehyde-forming)
   H+ + hydroxypyruvate -> CO2 + glycolaldehyde  (mitochondria)
   Rhea 20561; KEGG R01393; MetaNetX MNXR100700

29. glycolaldehyde:NAD+ oxidoreductase, EC 1.2.1.3
   glycolaldehyde + H2O + NAD+ -> glycolate + 2 H+ + NADH  (mitochondria)
   Genes: ALDH2 or ALDH1B1 or ALDH9A1 or ALDH7A1
   Rhea 20002; KEGG R01333; MetaNetX MNXR100060

30. glycolate:NADP+ oxidoreductase, EC 1.1.1.79
   glyoxalate + H+ + NADPH -> glycolate + NADP+  (mitochondria)
   Genes: GRHPR
   Rhea 10992; KEGG R00465; MetaNetX MNXR100332

31. L-lactate dehydrogenase (glyoxalate), EC 1.1.1.27
   glyoxalate + H2O + NAD+ -> 2 H+ + NADH + oxalate  (cytosol)
   Genes: LDHA or LDHB
   MetaNetX MNXR100304

32. D-Glycerate:NAD+ 2-oxidoreductase, EC 1.1.1.79, 1.1.1.81
   H+ + hydroxypyruvate + NADH -> glycerate + NAD+  (cytosol)
   Genes: GRHPR
   Rhea 17905; KEGG R01388; MetaNetX MNXR100325

33. Hydroxypyruvate Reductase (NADH), EC 1.1.1.27
   H+ + hydroxypyruvate + NADH -> NAD+ + (S)-Glycerate  (cytosol)
   Genes: LDHA or LDHB
   Evidence: PMID 5635456, 16198644, 196642
   MetaNetX MNXR100701

34. Malate Dehydrogenase, Peroxisomal
   malate + NAD+ <-> H+ + NADH + OAA  (peroxisome)
   Evidence: PMID 17173541
   Rhea 21432; KEGG R00342; MetaNetX MNXR101439

Genes: IDH1, OXCT1, OXCT2, IDH3G, IDH3B, IDH3A, IDH2, MDH1, MDH1B, MDH2, CS, SUCLG1, SUCLG2, SUCLA2, ACLY, OGDH, DHTKD1, FH, ACO1, ACO2, GRHPR, SDHA, SDHB, SDHC, SDHD, DLST, HAO1, KHK, ALDOC, ALDOB, ALDOA, ALDH3B1, ALDH3A2, ALDH3A1, ALDH3B2, ALDH9A1, ALDH7A1, ALDH2, ALDH1B1, LDHA, LDHB